Organism: Homo sapiens

Regulation collected from pathway and interaction resources:
1. Binding partners, no direction known: GFI1B [HPRD, SPIKE; PMID 16713569]; RAB11A [HINT, HPRD, Lit-BM-17, SPIKE, Wang; PMID 12470645, 16148947, 17030804, 16713569]; RAB11FIP2 [HPRD, SPIKE; PMID 12470645, 16713569]; RAB11FIP3 [HINT, HPRD; PMID 12470645, 33961781]

Intercellular roles and location: ecm, intracellular

Target: RAB11FIP4
Identifier: Q86YS3
Protein name: Rab11 family-interacting protein 4